MNXR149303: superoxide reductase

Reaction: superoxide + 2 H(+) + a reduced rubredoxin = H2O2 + an oxidized rubredoxin
Mass and charge balanced.
EC numbers: 1.15.1.2 (superoxide reductase)

The same reaction in each source database:
- MetaCyc 1.15.1.2-RXN: superoxide + a reduced rubredoxin + 2 H+ = hydrogen peroxide + an oxidized rubredoxin
